MNXR181964: cytidine diphosphoglyceride pyrophosphorylase

Reaction: CTP (MNXM1103718) + 3 H(+) (MNXM1) + 1,2-dioctadecanoyl-sn-glycero-3-phosphate (MNXM737490) = diphosphate (MNXM11) + 1,2-dioctadecanoyl-sn-glycero-3-cytidine 5'-diphosphate (MNXM1369590)
Mass and charge balanced.
Compounds:
- CTP (MNXM1103718; chebi:37563), C9H12N3O14P3, charge -4, SMILES NC1=NC(=O)N([C@@H]2O[C@H](COP(=O)([O-])OP(=O)([O-])OP(=O)([O-])[O-])[C@@H](O)[C@H]2O)C=C1
- H(+) (MNXM1; mnx:PROTON), H, charge 1, SMILES [H+]
- 1,2-dioctadecanoyl-sn-glycero-3-phosphate (MNXM737490; chebi:82921), C39H75O8P, charge -2, SMILES CCCCCCCCCCCCCCCCCC(=O)OC[C@H](COP(=O)([O-])[O-])OC(=O)CCCCCCCCCCCCCCCCC
- diphosphate (MNXM11; chebi:33019), HO7P2, charge -3, SMILES [H]OP(=O)([O-])OP(=O)([O-])[O-]
- 1,2-dioctadecanoyl-sn-glycero-3-cytidine 5'-diphosphate (MNXM1369590; chebi:104121), C48H89N3O15P2, charge 0, SMILES CCCCCCCCCCCCCCCCCC(=O)OC[C@H](COP(=O)(O)OP(=O)(O)OC[C@H]1O[C@@H](N2C=CC(N)=NC2=O)[C@H](O)[C@@H]1O)OC(=O)CCCCCCCCCCCCCCCCC
EC numbers: 2.7.7.41 (phosphatidate cytidylyltransferase)

The same reaction in each source database:
- ModelSEED rxn36659 (cytidine diphosphoglyceride pyrophosphorylase; CDP diglyceride pyrophosphorylase; CDP-DG; CDP-diacylglyceride synthetase; CDP-diacylglycerol synthase; CDPDIGLYSYN-RXN.c.metaexp.CPD-12814_CPD0-1423; CTP-diacylglycerol synthetase; CTP:1,2-diacylglycerophosphate-cytidyl transferase; CTP:phosphatidate cytidylyltransferase; DAG synthetase; phosphatidate cytidyltransferase; phosphatidate cytidylyltransferase; phosphatidic acid cytidylyltransferase): CTP + distearoyl phosphatidate = PPi + CDP-1,2-dioctadecanoylglycerol
- ModelSEED rxn36661 (cytidine diphosphoglyceride pyrophosphorylase; CDP diglyceride pyrophosphorylase; CDP-DG; CDP-diacylglyceride synthetase; CDP-diacylglycerol synthase; CDPDIGLYSYN-RXN.d.metaexp.CPD-12814_CPD0-1423; CTP-diacylglycerol synthetase; CTP:1,2-diacylglycerophosphate-cytidyl transferase; CTP:phosphatidate cytidylyltransferase; DAG synthetase; phosphatidate cytidyltransferase; phosphatidate cytidylyltransferase; phosphatidic acid cytidylyltransferase): CTP + distearoyl phosphatidate = PPi + CDP-1,2-dioctadecanoylglycerol
- ModelSEED rxn36662 (cytidine diphosphoglyceride pyrophosphorylase; CDP diglyceride pyrophosphorylase; CDP-DG; CDP-diacylglyceride synthetase; CDP-diacylglycerol synthase; CDPDIGLYSYN-RXN.e.metaexp.CPD-12814_CPD0-1423; CTP-diacylglycerol synthetase; CTP:1,2-diacylglycerophosphate-cytidyl transferase; CTP:phosphatidate cytidylyltransferase; DAG synthetase; phosphatidate cytidyltransferase; phosphatidate cytidylyltransferase; phosphatidic acid cytidylyltransferase): CTP + distearoyl phosphatidate = PPi + CDP-1,2-dioctadecanoylglycerol
- ModelSEED rxn36664 (cytidine diphosphoglyceride pyrophosphorylase; CDP diglyceride pyrophosphorylase; CDP-DG; CDP-diacylglyceride synthetase; CDP-diacylglycerol synthase; CDPDIGLYSYN-RXN.m.metaexp.CPD-12814_CPD0-1423; CTP-diacylglycerol synthetase; CTP:1,2-diacylglycerophosphate-cytidyl transferase; CTP:phosphatidate cytidylyltransferase; DAG synthetase; phosphatidate cytidyltransferase; phosphatidate cytidylyltransferase; phosphatidic acid cytidylyltransferase): CTP + distearoyl phosphatidate = PPi + CDP-1,2-dioctadecanoylglycerol
- ModelSEED rxn36666 (cytidine diphosphoglyceride pyrophosphorylase; CDP diglyceride pyrophosphorylase; CDP-DG; CDP-diacylglyceride synthetase; CDP-diacylglycerol synthase; CDPDIGLYSYN-RXN.p.metaexp.CPD-12814_CPD0-1423; CTP-diacylglycerol synthetase; CTP:1,2-diacylglycerophosphate-cytidyl transferase; CTP:phosphatidate cytidylyltransferase; DAG synthetase; phosphatidate cytidyltransferase; phosphatidate cytidylyltransferase; phosphatidic acid cytidylyltransferase): CTP + distearoyl phosphatidate = PPi + CDP-1,2-dioctadecanoylglycerol
